# References for The Autism-related TMEM187 (TMEM187) Family (TC 9.B.360)

Rafi, S.K., A. Fernández-Jaén, S. Álvarez, O.W. Nadeau, and M.G. Butler. (2019). High Functioning Autism with Missense Mutations in Synaptotagmin-Like Protein 4 (SYTL4) and Transmembrane Protein 187 (TMEM187) Genes: SYTL4- Protein Modeling, Protein-Protein Interaction, Expression Profiling and MicroRNA Studies. Int J Mol Sci 20:.